A drug

Properties
  Formula: C17H17N3O2S
  Exact mass: 327.1041
  Mol weight: 327.40

Efficacy
  Antiglaucoma, Rho-associated kinase inhibitor

Targets
  ROCK

Pathways of the targets
  Vascular smooth muscle contraction (hsa04270)

This drug is Verosudil (USAN/INN).
KEGG drug D10737

Classification
  Target-based classification of drugs > Protein kinases > Serine/threonine kinases > AGC group > ROCK

Comment
  Treatment of glaucoma
  Chemical structure group: DG01867

Cross-references
  CAS: 1414854-42-4
  PubChem: 254741698
